A pathway curated in 2 organisms.

Sub-pathway: 3-phospho-D-glycerate from glycolate
Step 2 of 4:
- Glyoxylate carboligase (EC 4.1.1.47), 2 proteins: 2 glyoxylate + H(+) = 2-hydroxy-3-oxopropanoate + CO2
Step 3 of 4:
- 2-hydroxy-3-oxopropionate reductase (EC 1.1.1.60), 1 protein: (R)-glycerate + NADP(+) = 2-hydroxy-3-oxopropanoate + NADPH + H(+); (R)-glycerate + NAD(+) = 2-hydroxy-3-oxopropanoate + NADH + H(+)
Step 4 of 4:
- Glycerate 3-kinase (EC 2.7.1.31), 1 protein: (R)-glycerate + ATP = (2R)-3-phosphoglycerate + ADP + H(+)

Pathway: glycolate degradation (organic acid metabolism).
